abscisic acid degradation by glucosylation

Source: MetaCyc pathway diagram

Processes:
1. 2-cis-abscisate + UDP-α-D-glucose => β-D-glucopyranosyl abscisate + UDP
   catalysed by: indole-3-acetic acid glucosyltransferase / abscisic acid glucosyltransferase; abscisic acid glycosyltransferase; abscisic acid glucosyltransferase; flavonol 7-O-glucosyltransferase / abscisic acid glucosyltransferase; cinnamate glucosyltransferase / abscisic acid glucosyltransferase
2. H2O + β-D-glucopyranosyl abscisate => D-glucopyranose + H+ + 2-cis-abscisate
   catalysed by: abscisic acid glucose ester β-glucosidase [central vacuole]; abscisic acid glucose ester β-glucosidase [endoplasmic reticulum]

Identifier: PWY-5272
